Causal activity model. Organism: Saccharomyces cerevisiae S288C.

1. triacylglycerol lipase activity, enabled by IMO32 [direct assay, mutant phenotype: PMID 28465236]
   part of: lipid metabolic process [PMID 28465236]

Gene products: IMO32

Model: IMO32 Scer is lipid hydrolase with role in lipid metabolism